Organism: Paracoccus sp. (strain N81106 / MBIC 01143) (Agrobacterium aurantiacum)

Member: 15-cis-phytoene synthase, gene crtB, UniProt P54975, EC 2.5.1.32
  2 (2E,6E,10E)-geranylgeranyl diphosphate => 15-cis-phytoene + 2 diphosphate [RHEA:34475] PMID:7592436
  2 (2E,6E,10E)-geranylgeranyl diphosphate => (1R,2R,3R)-prephytoene diphosphate + diphosphate [RHEA:22296] PMID:7592436
  (1R,2R,3R)-prephytoene diphosphate => 15-cis-phytoene + diphosphate [RHEA:34479] PMID:7592436
  Cofactors: ATP, Mn(2+), Mg(2+)
  Function: Involved in the biosynthesis of carotenoids for the production of astaxanthin. Catalyzes the condensation of two molecules of geranylgeranyl diphosphate (GGPP) to give prephytoene diphosphate (PPPP) and the subsequent rearrangement of the cyclopropylcarbinyl intermediate to yield 15-cis phytoene.
Member: Phytoene desaturase (lycopene-forming), gene crtI, UniProt P54978, EC 1.3.99.31
  15-cis-phytoene + 4 A = all-trans-lycopene + 4 AH2 [RHEA:15585]
  Cofactors: FAD
  Function: This enzyme converts phytoene into lycopene via the intermediaries of phytofluene, zeta-carotene and neurosporene by the introduction of four double bonds.
Member: Beta-carotene ketolase, gene crtW, UniProt P54972, EC 1.14.99.63
  all-trans-beta-carotene + 2 AH2 + 2 O2 = echinenone + 2 A + 3 H2O [RHEA:55660]
  echinenone + 2 AH2 + 2 O2 = canthaxanthin + 2 A + 3 H2O [RHEA:55664]
  Function: Converts beta-carotene to canthaxanthin via echinenone.
Member: Lycopene beta-cyclase, gene crtY, UniProt P54974, EC 5.5.1.19
  a carotenoid psi-end derivative => a carotenoid beta-end derivative [RHEA:55620] PMID:7592436
  all-trans-lycopene => gamma-carotene [RHEA:32219]
  gamma-carotene => all-trans-beta-carotene [RHEA:32239]
  Cofactors: FAD
  Function: Catalyzes the double cyclization reaction which converts lycopene to beta-carotene.
  Evidence for the pathway: curator inference (PMID:7592436)
Member: Beta-carotene hydroxylase, gene crtZ, UniProt P54973, EC 1.14.15.24
  all-trans-beta-carotene + 4 reduced [2Fe-2S]-[ferredoxin] + 2 O2 + 4 H(+) = all-trans-zeaxanthin + 4 oxidized [2Fe-2S]-[ferredoxin] + 2 H2O [RHEA:30331]

Pathway: astaxanthin biosynthesis (carotenoid biosynthesis) in Paracoccus sp. (strain N81106 / MBIC 01143) (Agrobacterium aurantiacum).
